C-FLIP in regulating cell signaling
c-FLIP as a master regulator of immune homeostasis and disease mechanisms. Eliana Urbini, et al. Cell Death Dis. 2026 Dec;17(1). PMC13233873, F3

c-FLIP plays a crucial role in regulating the balance between apoptotic and survival signals by controlling key pro-survival signaling pathways, including the NF-κB, MAPK, and Wnt pathways. In NF-κB signaling, the c-FLIP isoforms (c-FLIPL, p-43-FLIP, c-FLIPS, and p22-FLIP) can enhance the activation of IκB kinase (IKK). Specifically, these isoforms require the C-terminal domain of NEMO/IKKγ to facilitate IKK activation. However, none of these isoforms form a stable complex with IKKγ. The activation of IKK by c-FLIPL also depends on the linear ubiquitin chain assembly complex (LUBAC), which generates a ubiquitinated substrate that can interact with IKKγ. In contrast, c-FLIPS and the p22-FLIP cleavage product form a signaling complex with FADD and receptor-interacting serine/threonine-protein kinase 1 (RIPK1). This interaction promotes the ubiquitination of RIPK1, which subsequently activates IKK. TRAIL and FasRL receptors can trigger inflammatory responses through the cytosolic FADDosome, where caspase-8 acts as a scaffold to facilitate the FADD/RIPK1-mediated activation of NF-κB. c-FLIP may be recruited to the FADDosome, where it inhibits FasR- or TRAIL-triggered NF-κB signaling by disrupting the proper assembly of the FADDosome and interfering with the association of FADD and RIPK1 with caspase-8. NF-κB activity plays a crucial role in inducing the transcription of various anti-apoptotic genes, including c-FLIP. In turn, c-FLIP can sustain NF-κB signaling by generating proteolytic fragments, specifically p43-FLIP and p22-FLIP, from c-FLIPL. However, when c-FLIPL is expressed at high levels, the production of these cleavage products decreases, which inhibits the activation of pro-survival NF-κB. Additionally, c-FLIP has been shown to regulate the activity of mitogen-activated protein kinases (MAPK), such as c-Jun N-terminal kinase (JNK) and extracellular signal-regulated kinase (ERK). After stimulation with TNFα, c-FLIPL directly interacts with the JNK activator MAP kinase kinase (MKK)7, preventing its association with MAP/ERK kinase kinase 1 (MEK1), apoptosis-signal-regulating kinase 1 (ASK1), and TGFβ-activated kinase 1 (TAK1). This interaction ultimately inhibits JNK activation, which is responsible for driving the positive feedback mediated by ROS. TNFα-mediated activation of JNK promotes the degradation of the c-FLIP protein by stimulating the E3 ubiquitin ligase Itch, which specifically ubiquitinates c-FLIP, leading to its proteasomal degradation. The JNK-mediated degradation of c-FLIPL antagonizes NF-κB signaling during TNFα responses. Therefore, the balance between NF-κB and JNK signaling determines whether TNFα induces cell survival or cell death. Additionally, c-FLIPL has been shown to modulate MAPK/ERK activation by interacting with Raf-1, thereby enhancing its kinase activity. Conversely, ERK activation increases c-FLIP expression. c-FLIPL’s nuclear translocation also regulates the Wnt/β-catenin pathway. Specifically, the death effector domain (DED) of c-FLIPL directly interacts with TIP49, a nuclear cofactor that influences β-catenin’s transcriptional activity. Furthermore, c-FLIPL inhibits the ubiquitination of β-catenin, promoting its accumulation in the nucleus

Possible Homo sapiens genes, matched automatically to the figure's text: RIPK1, FADD, CASP8, TNF, CTNNB1, RAF1, ITCH
